SARS-CoV-2 cell entry leads to Interferon-I antiviral response, antagonized by SARS-CoV-2
Key event relationship 2496, AOP-Wiki
Upstream event: SARS-CoV-2 cell entry
Downstream event: Interferon-I antiviral response, antagonized by SARS-CoV-2

Taxa (evidence): mammals (high)
Life stages: All life stages (high)
Sex: Unspecific (high)

Part of:
- Binding of SARS-CoV-2 to ACE2 receptor leading to acute respiratory distress associated mortality (AOP 320)
- Binding to ACE2 leading to thrombosis and disseminated intravascular coagulation (AOP 379)
- Binding of SARS-CoV-2 to ACE2 in enterocytes leads to intestinal barrier disruption (AOP 422)
- Binding of SARS-CoV-2 to ACE2 leads to viral infection proliferation (AOP 430)
- Binding of SARS-CoV-2 to ACE2 leads to hyperinflammation (via cell death) (AOP 468)

Description:
Upon entry of a virus into the host cell (KE1738), the virus is unpackaged from the structural nucleocapsid (N), envelope (E), and membrane (M) proteins. The viral RNA is detected by Pattern Recognition Receptor (PRR) proteins including RIG-I and MDA5 but the M proteins can interact with these PRRs directly, and block this initial host reaction (Fu et al., 2021). The viral genomic RNA can then be translated directly at the host ribosomes. The viral proteins are processed through cleavage by viral protease enzymes. This releases a repertoire of non-structural proteins (NSPs) and accessory open reading frame (ORF) proteins that has evolved, for example in the SARS-CoV-2 virus, to bind and block the proteins in the interferon I (IFN-I) antiviral cascade (KE1901). The normal function of the host’s IFN-I response to other viruses is the expression of IFN-I which in turn stimulates the expression of many interferon-stimulated gene (ISG) proteins with antiviral functions. The SARS-CoV-2 antagonism of the IFN-I pathway delays or curtails the expression of IFN-I and ISG proteins.

Evidence collection:
The COVID-19 pandemic began in early 2020, after the cause of a respiratory illness first seen in Wuhan, China in December 2019 was identified as a severe acute respiratory syndrome-related coronavirus and the viral genome was sequenced in January 2020 (Zhu et al., February 2020; Gorbalenya et al., March 2020). Early literature characterizing the transcripts and proteins from SARS-CoV-2 started to become available soon after (e.g., Dongwan Kim et al., April 2020). Of two other papers published in April 2020, one indicated the angiotensin converting enzyme 2 (ACE2) cell entry receptor and the TMPRSS2 enzyme priming mechanism for the virus to enter the host cell (Hoffmann et al.), and another provided a map of protein-protein interactions of the host with the translated viral genome proteins after entry (Gordon et al.). These sources established a course that led to literature indicating the specific effects of protein-protein interactions between viral and host proteins. Other sources made comparisons with data from previous studies of the SARS and MERS coronaviruses (Channappanavar et al., 2019). Many of the host proteins engaged by the viral non-structural proteins (NSPs) and accessory open reading frame (ORF) proteins were part of the IFN-I antiviral response pathway (Xia et al., 2020; Xia and Shi, 2020). Therefore, IFN-I response antagonism was considered a key event and literature search strings targeted the specific NSPs and ORFs with IFN-I pathway proteins (e.g., SARS-CoV-2 NSP3 + interferon regulatory factor 3 [IRF3]). Literature searches utilized the large established digital libraries including NCBI, Google and Google Scholar. Database resources for 3D molecular structures and viral-host protein binding information include Aquaria-COVID Structural Models of COVID-19 Proteins at https://aquaria.ws/covid#Map, the Research Collaboratory for Structural Bioinformatics (RCSB) Protein Data Bank (PDB) at https://www.rcsb.org/ and Alphafold Protein Structure Database at https://alphafold.ebi.ac.uk/. General IFN and innate immune antiviral response literature was reviewed, and primary literature cited in review articles was also investigated.

Weight of evidence:
Empirical evidence supporting this relationship is described below.

Biological plausibility:
This relationship is concerned with how entry of the virus into the host cell and subsequent release and transcription of viral proteins affects the downstream innate immune response. In particular, literature suggests the main pathway antagonized is the expression of type I interferons (IFN-I), consisting primarily of IFNα and IFNβ, and IFN-I stimulated genes (ISGs) (Banerjee et al., 2020; Blanco-Melo et al., 2020; Cheemarla et al., 2021; Xia et al., 2020; Sharif-Askari et al., 2022). Although there are few studies with evidence for cell entry leading directly to reduced IFN expression (Xia et al., 2020; Hatton et al. 2021), several studies demonstrate individual viral protein interactions with and blocking of host proteins in the IFN-I pathway or ISG proteins (Schubert et al. 2020; Thoms et al. 2020; Rui et al. 2021; Shin et al. 2020; Liu et al. 2021; Mostaqil et al., 2021; Xia et al. 2020; Quarleri and Delpino, 2021; Xia and Shi, 2020; Miorin et al. 2020; Kato et al. 2020; Fu et al. 2020; Chen et al. 2020; Han et al. 2020; Jiang et al. 2020; Wu et al. 2021; Gordon et al 2020; see below and also key event 1901). These studies provide the biological rationale that SARS-CoV-2 entry into the host cell causes interactions between viral proteins and known protein components of the host IFN-I antiviral response, resulting in inhibition of IFN-I and ISG expression.

Empirical evidence:
Empirical evidence in support of temporal concordance comes from patient reports, showing that interferon expression is delayed by SARS-CoV-2 compared to other viruses like influenza, which is also described as an untuned or imbalanced response between interferons being initially low in moderate to severe cases (Banco-Melo et al. 2020; Galani et al., 2021; Hadjadj et al., 2020; Hatton et al., 2021; Rouchka et al., 2021). This indicates that SARS-CoV-2 stressors are suppressing the interferon response and highlights an important point regarding the difference between SARS-CoV-2 and other viruses in the stressors produced upon viral entry. Other viruses, as well as non-viral compounds used in research (e.g., polyinosinic:polycytidylic acid or poly[I:C]) enter the cell and stimulate the normal functional operation of the immune response, while SARS-CoV-2 blocks the response at multiple points, acting as a true prototypical stressor.
Hatton et al. (2021) used human nasal epithelium differentiated at the air-liquid interface (ALI) cultures (organoids) with several cell types. Secretory cells were the cell type with the highest expression of viral transcripts, with ciliated and deuterosomal cells also showing expression. The SARS-CoV-2-infected secretory and ciliated cells also had many downregulated ISGs. Compared to SARS-CoV-2, influenza A virus induced significantly higher levels of IFN-I (IFNβ) and IFN-III (IFNλ1) at 6 and 24 hours post infection, as well as ISGs Ubiquitin specific peptidase 18 (USP18), radical s-adenosyl methionine domain containing 2 (RSAD2), and ubiquitin-like protein ISG15 at 24 hours post infection (Hatton et al., 2021).
Individual stressors from the virus were investigated by Xia et al. (2020) using an IFN-β promoter luciferase assay. HEK293T cells were co-transfected with luciferase reporter plasmids, the specific viral protein expressing plasmid, and stimulator plasmid RIG-I (2CARD). Of the viral proteins tested (NSPs 1, 2, 4-16, S, N, E, M, and ORFs 3a, 3b, 6, 7a, 7b, 8, and 10), four proteins (NSPs 1, 6, and 13 and ORF6) significantly reduced INF-β induction compared to the control (empty vector). A similarly conducted ISRE-promoter luciferase assay showed significant inhibition of the IFN-I signaling pathway (normally resulting in induction of ISGs) by NSPs 1, 6, 7, 13 and 14, ORFs 3a, 6, 7a and 7b, and M protein (Xia et al., 2020). See Xia et al. (2020) and Xia and Shi (2020) for schematics depicting the actions of the SARS-CoV-2 proteins on the protein components of the IFN-I antiviral response pathway.
SARS-CoV-2 stressor proteins and the IFN-I pathway responses were investigated individually in the following studies:
Viral protein stressor | Host protein | Crystal Structure PDB | KER findings: Binding, Stressor/IFN-I or ISG expression
N (nucleocapsid) | RIG-I: Retinoic acid-inducible gene I | Not available (NA) | Significant reductions in IFNβ mRNA induction were seen when SARS-CoV-2 N protein was co-transfected into A549 cells with RIG-I, MAVS, or TBK1, and similar transfections resulted in IFNβ promoter activity reduction in poly(I:C)-stimulated HEK293T cells (Chen et al., 2020).
NSP3 Papain-like protease (Plpro) | MDA5: Melanoma differentiation-associated gene 5 | NA | Sun et al. (2022) determined that SARS-CoV-2 and avian coronavirus infectious bronchitis virus (IBV) NSP3 PLpro N-terminal domain directly interacts with MDA5 to inhibit IFNβ expression when co-transfected in HEK293T cells.
M (membrane) | MAVS: Mitochondiral antiviral signaling protein | NA | Fu et al. (2020) found M interaction with MAVS (as determined by coimmunoprecipitation and in vitro pull-down assay) interferes with recruitment of downstream pathway proteins TRAF, TBK1, and IRF3, inhibiting IFNβ1 promoter, IFN-stimulated response element (ISRE), and NFκB promoter activity in a dose-dependent manner. The M protein inhibited the transcription of ISGs (ISG56, CXCL10, and TNF) based on mRNA levels, and inhibited IFNβ and TNFα secretion based on measures of these proteins in HEK293 cell culture.
NSP3 Papain-like protease (Plpro) | ISG15: Ubiquitin-like interferon stimulated gene 15 | 6YVA | Shin et al. (2020) generated a crystal structure and found that SARS-CoV-2 Plpro preferentially cleaves ISG15. ISG15 functions in antiviral immunity to directly inhibit viral replication (Perng and Lenschow, 2018).
ORF9b | TOMM70: Translocase of outer mitochondrial membrane | 7KDT | Gordon et al. (2020) showed interaction between TOMM70 and ORF9b via affinity purification-mass spectrometry (AP-MS). TOMM70-ORF9b interaction is supported by several studies (Gao et al., 2021; Brandherm et al., 2021; Ayinde et al., 2022). Jiang et al. (2020) used a dual luciferase reporter assay to show human IFN-β promoter activity was significantly reduced in the presence SARS-CoV-2 Orf9b compared to controls.
ORF6 | Nup98-RAE1: Nuclear pore complex 98-ribonucleic acid export 1 | 7VPG, 7VPH | Gordon et al. (2020) showed interaction between ORF6 and the host Nup98-RAE1 protein pair via AP-MS. The interaction was confirmed by Miorin et al., 2020 and Li et al., 2021 (see crystal structures). Miorin et al. (2020) also demonstrate that upon treatment with recombinant IFN-I in HEK293T cells, Nup98 binding to SARS-CoV-2 Orf6 blocks translocation of STAT1 into the nucleus, resulting in suppression of ISRE-dependent gene expression.
ORF6 | KPNA2: Karyopherin subunit alpha 1 | NA | Using co-immunoprecipitation, Xia et al. (2020) showed that ORF6 selectively bound with KPNA2. Expression of ORF6 blocked nuclear translocation of IRF3, suggesting that ORF6 inhibited IFN-β production by binding to KPNA2 to block IRF3 nuclear translocation.
N (nucleocapsid) | G3BP1/2: GTPase-activating protein SH3 domain–binding protein | 7SUO | Biswal et al. (2022) solved the X-ray crystal structure of the G3BP1 N-terminal nuclear transport factor 2-like domain bound to the first intrinsically disordered region of SARS-CoV-2 N protein.
ORF9b | NEMO: Nuclear factor kappa-B (NF-κB) essential modulator | NA | The interaction of the N-terminus of ORF9b with NEMO upon viral infection interrupts its K63-linked polyubiquitination, thereby inhibiting viral-RNA-induced IFNβ1 activation in HEK293T cells in an ORF9b-dose-dependent manner (Wu et al., 2021)
NSP5 (3CLpro) | NEMO | 7T2U | Hameedi et al. (2022) solved the X-ray crystal structure of 3CLpro bound to NEMO and characterized 3CLpro cleavage of NEMO.
NSP1 | POLA1: DNA polymerase alpha 1, catalytic subunit 40S ribosomal subunit | 7OPL 6ZOJ, 6ZOK, 6ZOL | Kilkenny et al., 2021 demonstrate that components of the host DNA polymerase α (Pol α)–primase complex or primosome directly bind with SARS-CoV-2 NSP1. They also provide a cryo-electron microscopy structure of NSP1 bound to the primosome. Schubert et al. (2020) provide cryo-EM structures of NSP1 bound to the 40S ribosome subunit, inhibiting translation of host proteins.
NSP6, NSP13 | TBK1: TANK-binding kinase 1 | NA | Sui et al. (2022) show that NSP13 recruits TBK1 to an aggregation of ubiquitinated proteins (p62) for autophagic degradation, resulting in inhibition of IFNβ production, and that NSP13 impaired IRF3 luciferase reporter activity induced by TBK1 in a dose-dependent manner. Xia et al. (2020) co-transfected HEK293T cells with plasmids containing TBK1 and either nsp6 or nsp13. Only NSP13 inhibited TBK1 phosphorylation, and did so in a dose-dependent manner, but both NSP6 and NSP13 suppressed IRF3 phosphorylation. Both NSP6 and NSP13 bind TBK1, as shown by co-immunoprecipitation. NSP6 binds to TBK1 without affecting TBK1 phosphorylation but this decreases IRF3 phosphorylation, while NSP13/TBK1 binding inhibits TBK1 phosphorylation. In both cases, IFN-β production is reduced (Xia et al., 2020).
NSP5 (3CLpro), ORF3a | STING: Stimulator of interferon genes | NA | Rui et al. (2021) SARS-CoV-2 ORF3a and 3CLpro inhibited IFNβ promoter activity through cyclic GMP-AMP synthase (cGAS)-STING pathways, specifically through interaction with STING, as indicated by co-immunoprecipitation. 3CLpro also bound to STING and specifically inhibited K63-ubiquitin-mediated modification of STING, which is required for signaling and downstream expression of IFN-I.
NSP3 Papain-like protease (Plpro) | IRF3: Interferon regulatory factor 3 | NA | Mostaquil et al. (2020) showed with a fluorescent-based cleavage assay that NSP3 (Plpro) cleaves IRF-3, and thereby reduces IRF-3 available for induction of IFN-I expression.
N (nucleocapsid) | STAT1/STAT2: Signal transducer and activator of transcription | NA | Mu et al. (2020) used Sendai virus (SeV)-induced ISRE-promoter activation via the luciferase reporter assay to determine that SARS-CoV-2 N protein can inhibit the phosphorylation of STAT1 and STAT2 resulting in decrease in ISG production. They also showed through co-immunoprecipitation that N interacts with both STAT1 and STAT2, and that N inhibits STAT1/2 phosphorylation by blocking interactions with kinases including JAK1.

Uncertainties and inconsistencies:
There are uncertainties based on differing disease outcomes, especially associated with timing of IFN increase or suppression under different cell culture circumstances and in different people infected with SARS-CoV-2. Effectiveness of IFN treatment is still uncertain due to some studies evaluating IFN along with other drugs (Sodeifian et al., 2021).
Interferon-induced transmembrane proteins (IFITMs 1, 2 and 3) are ISGs that have been implicated in SARS-CoV-2 entry as well as antiviral activity (Prelli Bozzo et al., 2021), in addition to the fact that the SARS-CoV-2 entry receptor ACE2 is an IFN-I stimulated gene (Ziegler et al., 2020). These are some of the paradoxes that confound transcriptomic studies that determine up- or downregulation of IFNs and ISGs in response to infection, and responses are highly dependent on the time points sampled. Efforts to address uncertainties around when and under what circumstances IFNs and ISGs either promote or supress the virus are ongoing.

Known modulating factors:
Genetic mutations. Autoimmunity to IFNs has been found in some COVID-19 patients. These individuals produce autoantibodies that attack IFN (Bastard et al., 2021 and 2022), which may be associated with human leukocyte antigen (HLA) gene mutations (Ku et al., 2016; Chi et al., 2013). Zhang et al., 2020 note inborn errors (genetic mutations) in IFN-I immunity that result in severe COVID-19, but some are also genes for proteins involved in the initial response (TBK1, IRF3, NEMO, IFNAR1, IFNAR2, STAT1, and STAT2). Zhang et al. (2022) also found similar mutations (STAT2 and IFNAR1) in children with COVID-19 pneumonia.
Pollutant exposures. Most studies have been conducted with the endpoints to determine whether prior or concurrent exposure to chemical or air particulate pollutants exacerbates COVID-19 symptoms resulting in more severe disease or higher mortality rates. This would point to effects downstream of viral replication usually relating to antibody suppression, inflammation and organ/tissue damage. Fewer studies can be found that study pollutant effects on susceptibility to infection, which are relevant to this KER, specifically cell entry or interferon response antagonism.
Marques et al., (2022) reviews associations between COVID-19 and outdoor air pollutants including PM2.5, PM10, O3, NO2, SO2 and CO, reporting that environmental air pollution increases both disease incidence and severity. Physiological mechanism is not investigated for most studies. One relevant study estimated significant odds ratios for increased risk of severe COVID-19 and gene transcriptional analysis showing downregulation of genes associated with the IFN-I pathway in patients with high short-term NO2 exposure (Feng et al., 2023).
Per- and polyfluoroalkyl substances (PFAS) are a large group of contaminants of current concern, due to their potential for toxicity, ubiquitous presence in the environment and consumer products, as well as their resistance to degradation. Although most community exposure to PFAS is through diet and drinking water, airborne and dermal exposures may also occur, especially in the workplace (CDC/NIOSH 2022). Statistical links between high measured serum or urine concentrations of specific PFAS compounds or mixtures and higher rates of COVID-19-positive cases have been found. One study in Sweden calculated a sex- and age-Standardized Incidence Ratio (SIR) for the town of Ronneby that had highly PFAS-contaminated drinking water compared to a demographically matched town with background PFAS levels (Nielsen et al. 2021). Serum PFAS concentrations were previously measured in 2014-15 for 3507 participants (Xu et al. 2021), after the Ronneby drinking water contamination issue was identified in 2013. Ronneby residents had higher infection risk, with a SIR of 1.19 [95% CI: 1.12-1.27]. Ji et al. (2021) measured urine and serum in a smaller study in China with 160 subjects. They reported statistically significant odds ratios for infection of 1.94 [95% CI: 1.39–2.96] for perfluorooctane sulfonate (PFOS), 2.73 [1.71–4.55] for perfluorooctanoic acid (PFOA), and 2.82 [1.97–3.51] for Σ (12) PFASs, after controlling for age, sex, body mass index (BMI), comorbidities, and urine albumin-to-creatinine ratio (UACR). These odds of infection were clearly higher even though the PFAS-exposed subjects in China had serum concentrations lower than in the Ronneby study participants. Additionally, the risk of infection was similar for residents in a significantly more contaminated section of Ronneby compared with a less contaminated section, so there was no dose-response relationship (Nielsen et al. 2021). However, these associations warrant more study to determine causality. Ji et al. (2021) also found elevated PFAS to be associated with altered mitochondrial metabolism. A potential consideration is that inhibition of mitochondrial oxidative phosphorylation impairs MAVS-mediated induction of IFNs, indicating the coordination between antiviral response and mitochondrial metabolism (Yoshizumi et al., 2017). Another study proposes modulation of ACE2 and TMPRSS2 expression in the lungs of PFAS-exposed mice may play a role in PFAS-associated immune suppression (Yang et al. 2022). Houck et al., (2022) report testing 147 PFAS substances in screening platforms including the BioMAP® Diversity PLUS panel, which is used to model complex tissue adverse effects of pharmaceuticals and environmental chemicals. Toxicity Signatures within the BioMAP profile indicated the Skin Rash (MEK-Associated) Signature for PFOA, with IFNα/β as one of the target mechanisms. While not specific to COVID-19, one study found that exposure to aryl hydrocarbons and dioxins may block IFN production (Franchini and Lawrence, 2018).

Quantitative understanding:
The current quantitative understanding of this relationship is described below.

Response-response relationship:
A specific titer of virus can be used for infection, but as shown by Hatton et al. (2021), different cell types may express different levels of the actual stressors (viral protein transcripts). Because there are many stressors from each viral particle, which might be differentially expressed and also differentially inhibit each of their targets, a consistent whole viral entry dose leading to IFN-I or ISG response is difficult to measure. However, Chen et al. (2020), Xia et al. (2020), Fu et al. (2021), Wu et al. (2021) and Sui et al., (2022) all showed that individual protein stressor components of SARS-CoV-2 reduced IFN-I expression in a dose-dependent manner.

Time scale:
In humans, the viral entry MIE and early KEs coincide with the time from exposure to symptoms, within which are the latent period, or time from exposure to infectiousness, and the serial interval, or the time interval between the onset of symptoms in the primary (infector) and secondary case (infectee). Viral entry leading to antagonism of the IFN response occurs during the latent period of the disease prior to symptom onset. Latent period calculation is based on serial interval and median pre-symptomatic infectious period: Serial interval 5.2 days (Rai et al. 2021) – 2.5 days pre-symptom infectious period (Byrne et al. 2020) equals approximately 2.7 days. The latent period was longer in asymptomatic cases (4-9 days).

Feedback loops:
SARS-CoV-2 uses the host ACE2-receptor for entry, upon which the host IFN response could upregulate ACE2 to enhance infection (Ziegler et al., 2020), a positive feedback loop for viral entry, while the IFN response also induces antiviral protein expression to help restore homeostasis as a positive feedback loop to KE 1901.

Taxonomic applicability:
Sex and age applicability
It has been shown that in human populations males are more likely to suffer severe infections and deaths due to COVID-19 than females. However, in the viral entry and infection phase, one study found that women of working age had higher infection rates than men, but the suggested cause was higher contact rates among women (Doerre and Doblhammer, 2022). Contact rate increase is an important transmission factor but would not constitute a gender-based biological difference in viral entry or IFN-I pathway antagonism. A biological basis for females having higher levels of Type I IFN has been proposed concerning Toll-like receptor (TLR) 7. TLR7 is expressed in plasmacytoid dendritic cells (pDCs), an immune cell type that on infection with SARS-CoV-2 migrates from peripheral blood into the respiratory tract epithelium. TLR7 stimulates higher IFN-I production in pDCs in women than in men (Van der Sluis et al. 2022). It is proposed that this is due to the TLR7 gene being on the X chromosome, and that X inactivation in males is incomplete regarding the TLR7 gene, creating a double gene-dose effect in females (Spiering and de Vries, 2021). In a mouse SARS-CoV model, XY males had more adverse outcomes than XX females and XXY males (Gadi et al. 2020). Additionally, loss-of-function TLR7 mutations have been identified that are associated with increased COVID-19 severity (Szeto et al. 2021). However, these results focus on disease outcome as the endpoint, where factors beyond the initial antiviral response could be involved. Also note that the nasal and upper respiratory tract (URT) epithelial cells express ACE2 receptors for SARS-CoV-2 entry while the pDCs do not, relying on viral endocytosis (Van der Sluis et al. 2022). There is not a clear picture in the literature of the timing of pDC arrival in the epithelium after exposure, and the role of TLR7 in sex differences is currently hypothetical (Spiering and de Vries, 2021).
Taxonomic applicability
Generally, most mammals are likely susceptible to the SARS-CoV-2 virus based on reports of naturally and experimentally infected animals (See AO 1939). No infections have been reported in other classes of vertebrates. Other than bioinformatic studies on the ACE2 sequence across vertebrates however, there have been few studies on the mechanisms of susceptibility to infection of non-human hosts. Three studies were found on protein targets in the IFN-I innate immune response pathway that included other vertebrates. Rui et al. (2021) showed that SARS-CoV-2 3CLpro and ORF3a inhibit vertebrate (human, mouse, and chicken) STING ability to induce IFNβ promoter activity in a dose-dependent manner in HEK293T cells transfected with IFNβ-luciferase reporter plasmid vectors, together with tagged STING and cGAS vectors and increasing amounts of the SARS-CoV-2 3CLpro or ORF3a expression vectors. This study shows that the vulnerability of the host IFN-I pathway protein components to inhibition by SARS-CoV-2 protein stressors is not limited to humans, however Rui et al. (2021) did not determine the specific amino acids involved in the STING-ORF3a or STING-3CLpro interactions. Mostaquil et al. (2020) studied the cleavage site of IRF3 by PLpro (SARS-CoV-2 NSP3) and compared sequences across mammals. They determined that the IRF3 cleavage site in mammalian species in the taxonomic orders of primates, carnivora, artiodactyla, chiroptera (bats) and a few other mammals was conserved and would generally be susceptible to cleavage, and therefore IFN-I antagonism, but rodentia IRF3 would likely not be susceptible. Hameedi et al. (2022) compared molecular dynamic simulations of 3CLpro cleavage of NEMO in humans and mice showing a decrease in the average number of contacts between mNEMO and 3CLpro compared to hNEMO. Also, hNEMO may be more strongly bound to the catalytic site, and the mNEMO/3CLpro interaction appears more prone to destabilization (Hameedi et al., 2022).

References:
Ayinde et al. 2022. Binding of SARS-CoV-2 protein ORF9b to mitochondrial translocase TOM70 prevents its interaction with chaperone HSP90. Biochimie 200, 99-106. https://doi.org/10.1016/j.biochi.2022.05.016
Banerjee et al., 2020 SARS-CoV-2 disrupts splicing, translation, and protein trafficking to supress host defenses. Cell 183, 1325–1339. https://doi.org/10.1016/j.cell.2020.10.004
Biswal et al. 2022. SARS-CoV-2 Nucleocapsid protein targets a conserved surface groove of the NTF2-like domain of G3BP1. J Mol Biol 434, 9, 167516. https://doi.org/10.1016/j.jmb.2022.167516
Blanco-Melo et al., 2020. Imbalanced host response to SARS-CoV-2 drives development of COVID-19. Cell 181, 1036–1045 https://doi.org/10.1016/j.cell.2020.04.026
Brandherm L, Kobaš AM, Klöhn M, Brüggemann Y, Pfaender S, Rassow J, Kreimendahl S. Phosphorylation of SARS-CoV-2 Orf9b Regulates Its Targeting to Two Binding Sites in TOM70 and Recruitment of Hsp90. International Journal of Molecular Sciences. 2021; 22(17):9233. https://doi.org/10.3390/ijms22179233
Byrne, A.W., McEvoy, D., Collins, A.B., Hunt, K., Casey, M., Barber, A., Butler, F., Griffin, J., Lane, E.A., McAloon, C., O’Brien, K., Wall, P., Walsh, K.A., More, S.J., 2020. Inferred duration of infectious period of SARS-CoV-2: Rapid scoping review and analysis of available evidence for asymptomatic and symptomatic COVID-19 cases. BMJ Open 10, 1–16. https://doi.org/10.1136/bmjopen-2020-039856
CDC/NIOSH, Workplace Safety and Health Topics, Per- and polyfluoroalkyl substances (PFAS), website: https://www.cdc.gov/niosh/topics/pfas/default.html#:~:text=Community%20exposure%20to%20PFAS%20may,the%20air%20at%20their%20workplace. Updated September 15, 2022, retrieved 12/29/2022.
Channappanavar, R., Fehr A. R., Zheng, J., Wohlford-Lenane, C., Abrahante, J. E., Mack, M., Sompallae, R., McCray Jr, P. B., Meyerholz, D. K., Perlman, S. (2019) IFN-I response timing relative to virus replication determines MERS coronavirus infection outcomes J Clin Invest. 2019;129(9):3625-3639. https://doi.org/10.1172/JCI126363
Cheemarla et al. 2021. Dynamic innate immune response determines susceptibility to SARS-CoV-2 infection and early replication kinetics. J Exp Med 2 August 2021; 218 (8): e20210583. doi: https://doi.org/10.1084/jem.20210583
Chen K, Xiao F, Hu D, Ge W, Tian M, Wang W, Pan P, Wu K, Wu J. (2021) SARS-CoV-2 Nucleocapsid Protein Interacts with RIG-I and Represses RIG-Mediated IFN-β Production. Viruses. 13(1):47. https://doi.org/10.3390/v13010047
Chi CY, Chu CC, Liu JP, et al. Anti-IFN-gamma autoantibodies in adults with disseminated nontuberculous mycobacterial infections are associated with HLA-DRB1*16:02 and HLA-DQB1*05:02 and the reactivation of latent varicella-zoster virus infection. Blood. 2013;121:1357–66. https://doi.org/10.1182/blood-2012-08-452482
Doerre, A. and Doblhammer, G. 2022. The influence of gender on COVID-19 infections and mortality in Germany: Insights from age- and gender-specific modeling of contact rates, infections, and deaths in the early phase of the pandemic. PLoS ONE 17(5): e0268119. https://doi.org/10.1371/journal.pone.0268119
Feng B., et al., 2022. Impact of short-term ambient air pollution exposure on the risk of severe COVID-19, Journal of Environmental Sciences 135, 610-618, https://doi.org/10.1016/j.jes.2022.09.040
Franchini, AM and Lawrence, BP (2018) Environmental exposures are hidden modifiers of anti-viral immunity. Current Opinion in Toxicology 10, 54-59 https://doi.org/10.1016/j.cotox.2018.01.004
Fu, YZ., Wang, SY., Zheng, ZQ. et al. SARS-CoV-2 membrane glycoprotein M antagonizes the MAVS-mediated innate antiviral response. Cell Mol Immunol 18, 613–620 (2021). https://doi.org/10.1038/s41423-020-00571-x
Gadi et al. 2020. What’s sex got to do with COVID-19? gender-based differences in the host immune response to coronaviruses. Front. Immunol., Sec. Viral Immunology 11 https://doi.org/10.3389%2Ffimmu.2020.02147
Galani et al. 2021. Untuned antiviral immunity in COVID-19 revealed by temporal type I/III interferon patterns and flu comparison. Nature Immunology 22, 32-40. https://doi.org/10.1038/s41590-020-00840-x
Gao, X., Zhu, K., Qin, B. et al. 2021. Crystal structure of SARS-CoV-2 Orf9b in complex with human TOM70 suggests unusual virus-host interactions. Nat Commun 12, 2843. https://doi.org/10.1038/s41467-021-23118-8
Gorbalenya AE, Baker SC, Baric RS, de Groot RJ, Drosten C, Gulyaeva AA, et al. Coronaviridae Study Group of the International Committee on Taxonomy of Viruses. 2020. The species Severe acute respiratory syndrome-related coronavirus: classifying 2019-nCoV and naming it SARS-CoV-2. Nat Microbiol. 2020 04;5(4):536-44. https://doi.org/10.1038/s41564-020-0695-z
Gordon, D.E., Jang, G.M., Bouhaddou, M. et al. (2020) A SARS-CoV-2 protein interaction map reveals targets for drug repurposing. Nature 483:459-473. https://doi.org/10.1038/s41586-020-2286-9
Hadjadj et al. 2020. Impaired type I interferon activity and inflammatory responses in severe COVID-19 patients. Science 369, 718–724. https://www.science.org/doi/10.1126/science.abc6027
Hameedi M.A., T. Prates, E., Garvin, M.R...Jacobson, D. 2022. Structural and functional characterization of NEMO cleavage by SARS-CoV-2 3CLpro. Nat Commun 13, 5285. https://doi.org/10.1038/s41467-022-32922-9
Han et al. 2021. SARS-CoV-2 ORF9b Antagonizes Type I and III Interferons by Targeting Multiple Components of RIG-I/MDA-5-MAVS, TLR3-TRIF, and cGAS-STING Signaling Pathways. J Med Virology, https://doi.org/10.1002/jmv.27050
Hatton, C.F., Botting, R.A., Dueñas, M.E. et al. Delayed induction of type I and III interferons mediates nasal epithelial cell permissiveness to SARS-CoV-2. 2021. Nat Commun 12, 7092 https://doi.org/10.1038/s41467-021-27318-0
Hoagland, D.A., Rasmus Møller, Skyler A. Uhl, Kohei Oishi, Justin Frere, Ilona Golynker, Shu Horiuchi, Maryline Panis, Daniel Blanco-Melo, David Sachs, Knarik Arkun, Jean K. Lim, Benjamin R. tenOever. 2021. Leveraging the antiviral type I interferon system as a first line of defense against SARS-CoV-2 pathogenicity. Immunity 54, 3 557-570.e5 https://doi.org/10.1016/j.immuni.2021.01.017
Hoffmann, M., Kleine-Weber, H., Schroeder, S., Kruger, N., Herrler, T., Erichsen, S., Schiergens, T. S., Herrler, G., Wu, N. H., Nitsche, A., Muller, M. A., Drosten, C. & Pohlmann, S. 2020. SARS-CoV-2 Cell Entry Depends on ACE2 and TMPRSS2 and Is Blocked by a Clinically Proven Protease Inhibitor. Cell, 181, 271-280 e8. https://doi.org/10.1016/j.cell.2020.02.052
Houck, K. A., Paul Friedman, K., Feshuk, M., Patlewicz, G., Smeltz, M., Clifton, M. S., Wetmore, B. A., Velichko, S., Berenyi, A. and Berg, E. L. 2023. Evaluation of 147 perfluoroalkyl substances for immunotoxic and other (patho)physiological activities through phenotypic screening of human primary cells, ALTEX - Alternatives to animal experimentation, 40(2), 248–270. https://doi.org/10.14573/altex.2203041
Ji et al. 2021. Association between urinary per- and poly-fluoroalkyl substances and COVID-19 susceptibility. Env Intl 153, 106524. https://doi.org/10.1016/j.envint.2021.106524
Jiang et al. 2020. SARS-CoV-2 Orf9b suppresses type I interferon responses by targeting TOM70. Cellular & Molecular Immunology 17:998–1000; https://doi.org/10.1038/s41423-020-0514-8
Kato et al. 2021. Overexpression of SARS-CoV-2 protein ORF6 dislocates RAE1 and NUP98 from the nuclear pore complex. Biochemical and Biophysical Research Communications 536:59-66 https://doi.org/10.1016/j.bbrc.2020.11.115
Kilkenny, ML, Veale, CE, Guppy, A, Hardwick, SW, Chirgadze, DY, Rzechorzek, NJ, et al. 2022. Structural basis for the interaction of SARS-CoV-2 virulence factor nsp1 with DNA polymerase α–primase. Protein Science 31: 333– 344. https://doi.org/10.1002/pro.4220
Kim et al. 2019. The stress granule protein G3BP1 binds viral dsRNA and RIG-I to enhance interferon-β response. J. Biol. Chem. 294(16): 6430–6438. DOI 10.1074/jbc.RA118.005868
Kim, Dongwan et al. 2020. The Architecture of SARS-CoV-2 Transcriptome. Cell 181, 914–921. https://doi.org/10.1016/j.cell.2020.04.011
Ku CL, Lin CH, Chang SW, Chu CC, Chan JF, Kong XF, et al. Anti-IFN-gamma autoantibodies are strongly associated with HLA-DR*15:02/16:02 and HLA-DQ*05:01/05:02 across Southeast Asia. J Allergy Clin Immunol. 2016;137:945-8.e8. https://doi.org/10.1016/j.jaci.2015.09.018
Li, T., Wen, Y., Guo, H., Yang, T., Yang, H., Ji, X. 2021. Molecular Mechanism of SARS-CoVs Orf6 Targeting the Rae1-Nup98 Complex to Compete With mRNA Nuclear Export. Front Mol Biosci 8: 813248-813248. http://dx.doi.org/10.3389/fmolb.2021.813248
Liu et al. 2021. Liu et al. 2021. ISG15-dependent activation of the sensor MDA5 is antagonized by the SARS-CoV-2 papain-like protease to evade host innate immunity. Nature Microbiol 6: 467–478. https://doi.org/10.1038/s41564-021-00884-1
Madonov et al. 2021, Evaluation of the anti-viral activity of human recombinant Interferon Lambda-1 against SARS-CoV-2. Bulletin of Experimental Biology and Medicine, Vol. 172, No. 1. DOI 10.1007/s10517-021-05330-0
Marquès, M., Domingo, J.L. 2022, Positive association between outdoor air pollution and the incidence and severity of COVID-19. A review of the recent scientific evidences, Environmental Research 203, 111930. https://doi.org/10.1016/j.envres.2021.111930
Miorin, L.; Kehrer, T.; Sanchez-Aparicio, M.T.; Zhang, K.; Cohen, P.; Patel, R.S.; Cupic, A.; Makio, T.; Mei, M.; Moreno, E.; et al. SARS-CoV-2 Orf6 hijacks Nup98 to block STAT nuclear import and antagonize interferon signaling. Proc. Natl. Acad. Sci. USA 2020, 117, 28344–28354. https://doi.org/10.1073/pnas.2016650117
Mostaqil et al., 2021. SARS-CoV-2 proteases PLpro and 3CLpro cleave IRF3 and critical modulators of inflammatory pathways (NLRP12 and TAB1): implications for disease presentation across species, Emerging Microbes & Infections, 10:1, 178-195. https://doi.org/10.1080/22221751.2020.1870414
Mu et al. 2020. SARS-CoV-2 N protein antagonizes type I interferon signaling by suppressing phosphorylation and nuclear translocation of STAT1 and STAT2. Cell Discov 6, 65. https://doi.org/10.1038/s41421-020-00208-3
Nielsen C, Jöud A. 2021. Susceptibility to COVID-19 after High Exposure to Perfluoroalkyl Substances from Contaminated Drinking Water: An Ecological Study from Ronneby, Sweden. International Journal of Environmental Research and Public Health, 18(20):10702. https://doi.org/10.3390/ijerph182010702
Perng, YC., Lenschow, D.J. ISG15 in antiviral immunity and beyond. Nat Rev Microbiol 16, 423–439 (2018). https://doi.org/10.1038/s41579-018-0020-5
Prelli Bozzo, C., Nchioua, R., Volcic, M., … Kirchhoff, F. (2021). IFITM proteins promote SARS-CoV-2 infection and are targets for virus inhibition in vitro. Nature communications, 12(1), 4584. https://doi.org/10.1038/s41467-021-24817-y
Quarleri and Delpino, 2021. Type I and III IFN-mediated antiviral actions counteracted by SARS-CoV-2 proteins and host inherited factors. Cytokine & Growth Factor Reviews, 58: 55-65. https://doi.org/10.1016/j.cytogfr.2021.01.003
Rai B, Shukla A, Dwivedi LK. 2021. Estimates of serial interval for COVID-19: A systematic review and meta-analysis. Clin Epidemiol Glob Health. 9:157-161. doi: 10.1016/j.cegh.2020.08.007.
Rouchka et al. 2021. Induction of interferon response by high viral loads at early stage infection may protect against severe outcomes in COVID‑19 patients. Nature Scientific Reports 11:15715 https://doi.org/10.1038/s41598-021-95197-y
Rui et al. 2021. Unique and complementary suppression of cGAS-STING and RNA sensing-triggered innate immune responses by SARS-CoV-2 proteins. Sig Transduct Target Ther 6, 123. https://doi.org/10.1038/s41392-021-00515-5
Schubert et al. 2020. SARS-CoV-2 Nsp1 binds the ribosomal mRNA channel to inhibit translation. Nature Structural & Molecular Bio. 27:959-966. https://doi.org/10.1038/s41594-020-0511-8
Sharif-Askari et al. 2022. Airways tissue expression of type I interferons and their stimulated genes is higher in children than adults. Heliyon 8, e11724 https://doi.org/10.1016/j.heliyon.2022.e11724
Shin et al. 2020. Papain-like protease regulates SARS-CoV-2 viral spread and innate immunity. Nature 587: 657–662. https://doi.org/10.1038/s41586-020-2601-5
Sodeifian F, Nikfarjam, M, Kian, N, Mohamed, K, Rezaei, N. The role of type I interferon in the treatment of COVID-19. J Med Virol. 2021; 94: 63- 81.https://doi.org/10.1002/jmv.27317
Sui et al. 2022. SARS-CoV-2 NSP13 Inhibits Type I IFN Production by Degradation of TBK1 via p62-Dependent Selective Autophagy. J Immunol 208 (3): 753–761. https://doi.org/10.4049/jimmunol.2100684
Sun, X.; Quan, L.; Chen, R.; Liu, D. 2022. Direct Interaction of Coronavirus Nonstructural Protein 3 with Melanoma Differentiation-Ass ociated Gene 5 Modulates Type I Interferon Response during Coronavirus Infection. Int. J. Mol. Sci. 23, 11692. https://doi.org/10.3390/ ijms231911692
Thoms et al. 2020. Structural basis for translational shutdown and immune evasion by the Nsp1 protein of SARS-CoV-2. Science 369(6508): 1249-1255. DOI: 10.1126/science.abc8665
Spiering, A.E. and de Vries, T.J. 2021. Why Females Do Better: The X chromosomal TLR7 gene-dose effect in COVID-19. Front Immunol 12. https://doi.org/10.3389/fimmu.2021.756262
Szeto M, D, Maghfour J, Sivesind T, E, Anderson J, Olayinka J, T, Mamo A, Runion T, M, Dellavalle R. 2021. Interferon and Toll-Like Receptor 7 response in COVID-19: Implications of topical Imiquimod for prophylaxis and treatment. Dermatology 237:847-856. https://doi.org/10.1159/000518471
Van der Sluis et al. 2022. Plasmacytoid dendritic cells during COVID-19: Ally or adversary? Cell Reports 40, 111148. https://doi.org/10.1016/j.celrep.2022.111148
Wu et al. 2021. SARS-CoV-2 ORF9b inhibits RIG-I-MAVS antiviral signaling by interrupting K63-linked ubiquitination of NEMO. Cell Reports 34, 108761. https://doi.org/10.1016/j.celrep.2021.108761
Xia et al. 2020. Evasion of Type I Interferon by SARS-CoV-2. Cell Reports 33, 108234. https://doi.org/10.1016/j.celrep.2020.108234
Xia and Shi, 2020. Antagonism of Type I Interferon by Severe Acute Respiratory Syndrome Coronavirus 2. Journal of Interferon & Cytokine Research v.40, no. 12 DOI:10.1089/jir.2020.0214
Xu et al. 2021. Serum perfluoroalkyl substances in residents following long-term drinking water contamination from firefighting foam in Ronneby, Sweden. Environment International 147, 106333. https://doi.org/10.1016/j.envint.2020.106333
Yang, Z, Katherine Roth, Jiahui Ding, Christopher D. Kassotis, Gil Mor, Michael C. Petriello (2022) Exposure to a mixture of per-and polyfluoroalkyl substances modulates pulmonary expression of ACE2 and circulating hormones and cytokines, Toxicology and Applied Pharmacology 456, 116284 https://doi.org/10.1016/j.taap.2022.116284
Yoshizumi, T., Imamura, H., Taku, T., Kuroki, T., Kawaguchi, A., Ishikawa, K., et al. (2017). RLR-mediated antiviral innate immunity requires oxidative phosphorylation activity. Sci. Rep. 7:5379 DOI:10.1038/s41598-017-05808-w
Zhang, Q., P. Bastard, Z. Liu, J. Le Pen, M. Moncada-Velez, et al. 2020, Inborn errors of type I IFN immunity in patients with life-threatening COVID-19. Science 370, eabd4570. https://doi.org/10.1126/science.abd4570
Zhang, Q., D. Matuozzo, J. Le Pen, D. Lee, L. Moens, et al., 2022, Recessive inborn errors of type I IFN immunity in children with COVID-19 pneumonia. J Exp Med 219, e20220131. https://doi.org/10.1084%2Fjem.20220131
Zhu N, Zhang D, Wang W, Li X, Yang B, Song J, et al. A novel coronavirus from patients with pneumonia in China, 2019. N Engl J Med. 2020 02 20;382(8):727-33. https://doi.org/10.1056/NEJMoa2001017
Ziegler CGK, Allon SJ, Nyquist SK, Mbano IM, … HCA Lung Biological Network. 2020. SARS-CoV-2 Receptor ACE2 Is an Interferon-Stimulated Gene in Human Airway Epithelial Cells and Is Detected in Specific Cell Subsets across Tissues. Cell. 28;181(5):1016-1035.e19. https://doi.org/10.1016/j.cell.2020.04.035